EC 2.4.1.5: dextransucrase (BRENDA) (part 6 of 9)
Reaction: Sucrose + [(1->6)-alpha-D-glucosyl]n = D-fructose + [(1->6)-alpha-D-glucosyl]n+1

Protein in Weissella cibaria: dsrWC (B9UNL6) (isolated from human saliva, gene dsrWC) [Kang 2009]; isolated from wheat sourdough, single copy gene [Amari 2013]; dsrWC (B9UNL6) (isolated from apple, gene dsrWC) [Rao 2014, Mohan Rao 2013]; studied in [Baruah 2017]
Natural substrates and products in Weissella cibaria: sucrose + [(1,6)-alpha-D-glucosyl]n -> D-fructose + [(1,6)-alpha-D-glucosyl]n+1 [Kang 2009]; sucrose + [(1->6)-alpha-D-glucosyl]n -> D-fructose + [(1->6)-alpha-D-glucosyl]n+1 [Amari 2013]; sucrose + [(1->6)-alpha-D-glucosyl]n -> D-fructose + [(1->6)-alpha-D-glucosyl]n+1 (production of dextran) [Mohan Rao 2013]
Substrates and products in Weissella cibaria: the recombinant DSRWC synthesizes oligosaccharides in the presence of maltose or isomaltose as an acceptor and the synthesized products include alpha-1,6-linked glucosyl residues in addition to the maltosyl or isomaltosyl residue. rDSRWC synthesizes water-soluble polymers using sucrose as substrate, and rDSRBWC synthesizes dextran and leucrose [alpha-D-glucopyranosyl-(1,5)-beta-D-fructofuranose] [Kang 2009]; sucrose + [(1,6)-alpha-D-glucosyl]n -> D-fructose + [(1,6)-alpha-D-glucosyl]n+1 (In the presence of maltose, the most abundant reaction product is panose, i.e. MP1 or alpha-D-glucopyranosyl-(1,6)-alpha-D-glucopyranosyl-(1,4)-D-glucopyranose, with 35.3%, detailed NMR product identification and structure analysis, overview) [Kang 2009]; sucrose + [(1->6)-alpha-D-glucosyl]n -> D-fructose + [(1->6)-alpha-D-glucosyl]n+1 (production of dextran, optimal at 5% w/v sucrose) [Mohan Rao 2013]; sucrose + D-glucose -> D-fructose + isomalto-oligosaccharide + isomaltose + leucrose (isomalto-oligosaccharides from DP3 to DP5 along with isomaltose 44 (DP2) and leucrose (DP2) are synthesized) [Baruah 2017]
Metals and ions in Weissella cibaria: Ca2+ [Kang 2009]; Mg2+ (activates at 2 mM) [Mohan Rao 2013]; Ca2+ (3 mM, enhances activity by 25%) [Baruah 2017]; Mg2+ (0.6 mM, enhances activity by 40%) [Baruah 2017]
Inhibitors (-) in Weissella cibaria: 2,4,6-Trinitrobenzenesulfonic acid 98.7% inhibition at 25 mM [Rao 2014]; DTNB 98.7% inhibition at 10 mM [Rao 2014]; iodoacetic acid 98.9% inhibition at 25 mM [Rao 2014]; pyridoxal 5'-phosphate 98.5% inhibition at 25 mM, sucrose protects against the inhibition [Rao 2014]; EDTA (64% inhibition at 10 mM) [Mohan Rao 2013]; Urea (inactivation at 5 M) [Mohan Rao 2013]; CoCl2 (1 mM, 29% decrease of activity) [Baruah 2017]; EDTA (0.5 mM, 31% decrease of activity) [Baruah 2017]; MnSO4 (1 mM, 22% decrease of activity) [Baruah 2017]; NiSO4 (1 mM, 36% decrease of activity) [Baruah 2017]; Urea [Baruah 2017]
KM in Weissella cibaria: Michaelis-Menten kinetics [Mohan Rao 2013]; 13 mM for [(1->6)-alpha-D-glucosyl]n (pH 5.4, 35°C) [Mohan Rao 2013]; 19.2 mM for sucrose (pH 5.4, 40°C) [Baruah 2017]
Specific activity in Weissella cibaria: 1 µmol/min/mg (partially purrified recombinant enzyme, pH 5.4, 35°C) [Mohan Rao 2013]
Function in Weissella cibaria: evolution (dextransucrases are glucansucrases belonging to the glycoside hydrolase family GH70) [Amari 2013]; one or more cysteine residues in the catalytic site are essential for enzyme activity [Rao 2014]
Localisation in Weissella cibaria: soluble [Amari 2013]; extracellular [Baruah 2017]
Subunits in Weissella cibaria: x * 161998, sequence calculation [Kang 2009]; x * 177000, SDS-PAGE [Mohan Rao 2013]; x * 180000, SDS-PAGE [Baruah 2017]
Molecular weight in Weissella cibaria: 161998 Da (x * 161998, sequence calculation) [Kang 2009]; 177000 Da (x * 177000, SDS-PAGE) [Mohan Rao 2013]; 180000 Da (SDS-PAGE) [Baruah 2017]
pH optimum in Weissella cibaria: 5.2 [Kang 2009]; 5.4 [Mohan Rao 2013, Baruah 2017]
pH range in Weissella cibaria: 3.5-8 (activity range) [Kang 2009]
Temperature optimum in Weissella cibaria: 30 °C [Kang 2009]; 35 °C [Mohan Rao 2013]; 40 °C [Baruah 2017]
Temperature range in Weissella cibaria: 20-50 °C (62% at 20°C, activity range) [Kang 2009]
pH stability in Weissella cibaria: 5-6 (over 80% of maximal activity within this range, but the activity decreases rapidly outside this pH range) [Kang 2009]; 5.4 (purified enzyme, 35°C, 10-500 mM sodium acetate buffer, 1 h, stable) [Mohan Rao 2013]; 4.5 (1 h, 32% loss of activity) [Baruah 2017]; 5 (1 h, 12% loss of activity) [Baruah 2017]; 5.5 (1 h, 7% loss of activity) [Baruah 2017]; 6 (1 h, 17% loss of activity) [Baruah 2017]
Thermal stability in Weissella cibaria: 35 °C (purified enzyme, pH 5.4, 10-500 mM sodium acetate buffer, 1 h, stable) [Mohan Rao 2013]; 30 °C (1 h, pH 5.4, stable) [Baruah 2017]; 40 °C (1 h, pH 5.4, 8% loss of activity) [Baruah 2017]; 60 °C (1 h, pH 5.4, complete loss of activity) [Baruah 2017]
Cloning in Weissella cibaria: gene dsrWC, DNA and amino acid sequence determination and analysis, cloning in Escherichia coli strain Top10F' and expression in Escherichia coli strain BL21(DE3) [Kang 2009]; DNA and amino acid sequence determination and analysis [Amari 2013]
Purification in Weissella cibaria: recombinant enzyme 5.1fold from Escherichia coli strain BL21(DE3) by nickel affinity chromatography and ultrafiltration [Kang 2009]; native enzyme 37fold by PEG400 fractionation and gel filtration [Mohan Rao 2013]; 25fold purification by PEG-400 and PEG-1500 fractionation, followed by gel filtration [Baruah 2017]
Application in Weissella cibaria: food industry (the enzyme catalzes the in vitro synthesis of prebiotic oligosaccharides in mango and pineapple juices. Sucrose content of the juices is eliminated resulting in its lower calorific value. Potential of dextransucrase for production of functional foods) [Baruah 2017]
Names used in Weissella cibaria: DSRWC [Kang 2009]; glucansucrase [Kang 2009]; DSR [Amari 2013]

Protein in Streptococcus oralis: studied in [Seibel 2006]; gene gtfR [Hellmuth 2008]
Substrates and products in Streptococcus oralis: sucrose + 2-chloroethanol -> 2-chloroethyl alpha-D-glucopyranoside + D-fructose [Seibel 2006]; sucrose + 4-chlorobutanol -> 4-chlorobutyl alpha-D-glucopyranoside + D-fructose [Seibel 2006]; sucrose + 6-chlorohexanol -> 6-chlorohexyl alpha-D-glucopyranoside + D-fructose [Seibel 2006]; sucrose + butan-1-ol -> butyl alpha-D-glucopyranoside + D-fructose [Seibel 2006]; sucrose + ethanol -> ethyl alpha-D-glucopyranoside + D-fructose [Seibel 2006]; sucrose + methanol -> methyl alpha-D-glucopyranoside + D-fructose [Seibel 2006]; sucrose + N-(tert-butoxycarbonyl)-L-serine methyl ester -> N-tert-butoxycarbonyl-3-O-alpha-D-glucopyranosyl-L-serine methyl ester + D-fructose [Seibel 2006]; sucrose + N-tert-butoxycarbonyl-D-serine methyl ester -> N-tert-butoxycarbonyl-3-O-alpha-D-glycopyranosyl-D-serine methyl ester + D-fructose [Seibel 2006]; sucrose + propan-1-ol -> propyl alpha-D-glucopyranoside + D-fructose [Seibel 2006]; sucrose + acceptor -> ? [Hellmuth 2008]
KM in Streptococcus oralis: 1.4 mM for sucrose (pH 7.0, 30°C, mutant R624G) [Hellmuth 2008]; 1.6 mM for sucrose (pH 7.0, 30°C, mutant V630I) [Hellmuth 2008]; 2 mM for sucrose (pH 7.0, 30°C, wild-type enzyme) [Hellmuth 2008]; 3.1 mM for sucrose (pH 7.0, 30°C, mutant S628D) [Hellmuth 2008]; 3.5 mM for sucrose (pH 7.0, 30°C, mutant R624G/V630I) [Hellmuth 2008]; 5 mM for sucrose (pH 7.0, 30°C, mutant S628R) [Hellmuth 2008]; 9.8 mM for sucrose (pH 7.0, 30°C, mutant R624G/V630I/D717A) [Hellmuth 2008]
kcat in Streptococcus oralis: 1.6 s-1 for sucrose (pH 7.0, 30°C, mutant S628R) [Hellmuth 2008]; 5.2 s-1 for sucrose (pH 7.0, 30°C, mutant R624G) [Hellmuth 2008]; 14.5 s-1 for sucrose (pH 7.0, 30°C, mutant R624G/V630I) [Hellmuth 2008]; 22.4 s-1 for sucrose (pH 7.0, 30°C, wild-type enzyme) [Hellmuth 2008]; 25.6 s-1 for sucrose (pH 7.0, 30°C, mutant R624G/V630I/D717A) [Hellmuth 2008]; 29.8 s-1 for sucrose (pH 7.0, 30°C, mutant S628D) [Hellmuth 2008]; 32.6 s-1 for sucrose (pH 7.0, 30°C, mutant V630I) [Hellmuth 2008]
Variants in Streptococcus oralis: random mutagenesis of the most conserved motif around the transition state stabilizer in glucansucrase GTFR of Streptococcus oralis, yielding different variants with altered reaction specificity, generation of a mutant gtfR library, overview [Hellmuth 2008]; N1134S (the mutation in GTFA results in a drastically changed specificity but no major changes in polymer versus oligosaccharide formation) [Hellmuth 2008]; R624G (the R624G mutations near the transition state stabilizer is involved in the phenotype which exhibits a drastic switch in regioselectivity from a dextran type with mainly alpha-1,6-glucosidic linkages to a mutant type polymer with predominantly alpha-1,3-glucosidic linkages) [Hellmuth 2008]; R624G/V630I (the mutant exhibits a drastic switch in regioselectivity from a dextran type with mainly alpha-1,6-glucosidic linkages to a mutant type polymer with predominantly alpha-1,3-glucosidic linkages, both mutations near the transition state stabilizer, R624G and V630I, are contributing to this alteration) [Hellmuth 2008]; R624G/V630I/D717A (the mutant exhibits a drastic switch in regioselectivity from a dextran type with mainly alpha-1,6-glucosidic linkages to a mutant type polymer with predominantly alpha-1,3-glucosidic linkages, both mutations near the transition state stabilizer, R624G and V630I, are contributing to this alteration) [Hellmuth 2008]; S628D (saturation mutagenesis, the mutation guides the reaction toward the synthesis of short chain oligosaccharides with a drastically increased yield of 47% isomaltose or 64% leucrose) [Hellmuth 2008]; S628R (saturation mutagenesis, the mutation guides the reaction toward the synthesis of short chain oligosaccharides with a drastically increased yield of 47% isomaltose or 64% leucrose) [Hellmuth 2008]; V630I (the V630I mutations near the transition state stabilizer is involved in the phenotype which exhibits a drastic switch in regioselectivity from a dextran type with mainly alpha-1,6-glucosidic linkages to a mutant type polymer with predominantly alpha-1,3-glucosidic linkages) [Hellmuth 2008]
pH optimum in Streptococcus oralis: 7 (assay at) [Hellmuth 2008]
Temperature optimum in Streptococcus oralis: 30 °C (assay at) [Hellmuth 2008]
Cloning in Streptococcus oralis: gene gtfR, expression of wild-type and mutant enzymes in Escherichia coli strain XL10-Gold [Hellmuth 2008]
Application in Streptococcus oralis: synthesis (alpha-glycosylation by GTFR with sucrose and different alcohols and amino acid derivatives for the synthesis of glycoethers and glycosylated amino acids, which are not easy to obtain by chemical or enzymatic synthetic methods. These products can be used for solid-phase synthesis to generate glycopeptides) [Seibel 2006]
Names used in Streptococcus oralis: glycosyltransferase R [Seibel 2006]; GTFR [Seibel 2006, Hellmuth 2008]; glucansucrase [Hellmuth 2008]

Protein in Pediococcus pentosaceus: isolated from soil from a sugarcane field in Assam, India [Patel 2011]; isolated from fermented cucumber [Shukla 2014b]
Natural substrates and products in Pediococcus pentosaceus: sucrose + [(1->6)-alpha-D-glucosyl]n -> D-fructose + [(1->6)-alpha-D-glucosyl]n+1 [Patel 2011, Shukla 2014b]
Substrates and products in Pediococcus pentosaceus: optimization of conditions for dextransucrase activity assay [Patel 2011]; no activity with raffinose [Shukla 2014b]; sucrose + [(1->6)-alpha-D-glucosyl]n -> D-fructose + [(1->6)-alpha-D-glucosyl]n+1 (best at 5% sucrose in 20 mM sodium acetate buffer) [Shukla 2014b]
Metals and ions in Pediococcus pentosaceus: CaCl2 (activates 150% at 6 mM) [Patel 2011]; MgCl2 (activates 5% at 1 mM) [Patel 2011]; Ca2+ (stimulates by 44% at 2 mM) [Shukla 2014b]; Co2+ (stimulates by 56% at 4 mM) [Shukla 2014b]; Mg2+ (stimulates by 14% at 2 mM) [Shukla 2014b]; Zn2+ (stimulates by 12% at 1 mM) [Shukla 2014b]
Inhibitors (-) in Pediococcus pentosaceus: EDTA (20% inhibition at 1 mM) [Patel 2011]; no effect by 7 M urea on enzyme activity [Patel 2011]; Mn2+ (18% inhibition at 2 mM, 89% at 8 mM) [Shukla 2014b]; Ni2+ (12% inhibition at 1 mM, 90% at 8 mM) [Shukla 2014b]
KM in Pediococcus pentosaceus: Michaelis-Menten kinetics [Shukla 2014b]; 15.4 mM for sucrose (pH 5.4, 30°C) [Shukla 2014b]
Specific activity in Pediococcus pentosaceus: 0.6 µmol/min/mg (crude enzyme, culture supernatant, pH 5.4, 30°C) [Patel 2011]; 18 µmol/min/mg (PEG 400-purified enzyme, pH 5.4, 30°C) [Patel 2011]; 36 µmol/min/mg (PEG 1500-purified enzyme, pH 5.4, 30°C) [Patel 2011]; 46 µmol/min/mg (purified native enzyme, pH 5.4, 30°C) [Shukla 2014b]
Localisation in Pediococcus pentosaceus: extracellular [Patel 2011, Shukla 2014b]
Subunits in Pediococcus pentosaceus: x * 224000, SDS-PAGE [Shukla 2014b]
Molecular weight in Pediococcus pentosaceus: 180000 Da (native PAGE) [Patel 2011]; 224000 Da (x * 224000, SDS-PAGE) [Shukla 2014b]
pH optimum in Pediococcus pentosaceus: 5.4 [Patel 2011, Shukla 2014b]
Temperature optimum in Pediococcus pentosaceus: 30 °C [Patel 2011, Shukla 2014b]
pH stability in Pediococcus pentosaceus: 5.4-7 (purified enzyme, stable at, 82% activity remains after 3 h at pH 5.4, 21% and 12% activity remains at pH 4.0 and pH 3.5, respectively) [Shukla 2014b]
Thermal stability in Pediococcus pentosaceus: 40 °C (purified enzyme, stable up to, rapid loss of activity above, 35% activity remains after 24 h at 30°C, 93% after 9 h at 30°C in presence of glycerol) [Shukla 2014b]
Stability in Pediococcus pentosaceus: glycerol and Tween 80 stabilize the enzyme 2fold and 12fold, respectively, overview [Shukla 2014b]; PEG8000 stabilizes moderately with 39% activity remaining after 12 h [Shukla 2014b]
Storage in Pediococcus pentosaceus: -20°C, purified enzyme, most stable at, half-life is 307 days, 95% activity remains afer 21 days [Shukla 2014b]; 4°C, purified enzyme, half-life is 129 days, 89% activity remains afer 21 days [Shukla 2014b]
Organic solvents in Pediococcus pentosaceus: Acetone (at 50%, reduces the enzyme activity by 94%) [Patel 2011]; acetonitrile (at 20%, reduces the enzyme activity by 80%) [Patel 2011]; DMSO (at 90%, reduces the enzyme activity by 91%) [Patel 2011]; Ethanol (at 50%, reduces the enzyme activity by 80%) [Patel 2011]
Purification in Pediococcus pentosaceus: native extracellular enzyme by a single-step fractionation using polyethylene glycols of different molecular mass, 31fold purification by PEG 400 and 45fold purification by PEG 1500 [Patel 2011]; native extracellular enzyme 69fold by PEG1500 fractionation and gel filtration [Shukla 2014b]
Application in Pediococcus pentosaceus: food industry (the enzyme is a good food additive for improving the textures of dairy products due to dextran synthesis, e.g. solidification of sucrose-supplemented milk by the enzyme) [Shukla 2014b]

Protein in Leuconostoc lactis: C7DT60 (isolated from lactic acid bacteria in Kimchi, a traditional Korean fermented food) [Kim 2010]; studied in [Devi 2018]
Substrates and products in Leuconostoc lactis: sucrose + L-ascorbic acid -> D-fructose + L-ascorbic acid 2-glucoside (recombinant glucansucrase; product: the glycosylated product has the potential as an antioxidant in industrial applications) [Kim 2010]; sucrose + [(1,6)-alpha-D-glucosyl]n -> D-fructose + [(1,6)-alpha-D-glucosyl]n+1 [Kim 2010]; sucrose -> D-fructose + dextran [Devi 2018]
Metals and ions in Leuconostoc lactis: Ca2+ (required for optimal activity) [Devi 2018]
Inhibitors (-) in Leuconostoc lactis: Cu2+ [Devi 2018]; dithiothreitol [Devi 2018]; EDTA [Devi 2018]; Hg2+ [Devi 2018]; SDS [Devi 2018]; Zn2+ [Devi 2018]
KM in Leuconostoc lactis: 1.8 mM for sucrose (pH 5.0, 30°C, recombinant enzyme) [Kim 2010]
Specific activity in Leuconostoc lactis: 126 µmol/min/mg (purified recombinant enzyme) [Kim 2010]; 61.7 µmol/min/mg (enzyme immobilized on agar, pH and temperature not specified in the publication) [Devi 2018]; 282 µmol/min/mg (enzyme immobilized on carrageenan, pH and temperature not specified in the publication) [Devi 2018]; 393 µmol/min/mg (enzyme immobilized on calcium alginate, pH and temperature not specified in the publication) [Devi 2018]
Subunits in Leuconostoc lactis: x * 165000, recombinant enzyme, SDS-PAGE [Kim 2010]
Molecular weight in Leuconostoc lactis: 165000 Da (x * 165000, recombinant enzyme, SDS-PAGE) [Kim 2010]
pH optimum in Leuconostoc lactis: 5 [Kim 2010]; 5.5 (soluble and immobilized enzyme) [Devi 2018]
pH range in Leuconostoc lactis: 3.5-6.8 (activity range of the recombinant enzyme, profile, overview) [Kim 2010]
Temperature optimum in Leuconostoc lactis: 30 °C [Kim 2010]; 30 °C (soluble enzyme) [Devi 2018]; 35 °C (enzyme immobilized on calcium alginate as entrapment matrix) [Devi 2018]
Temperature range in Leuconostoc lactis: 10-42 °C (activity range of the recombinant enzyme, profile, overview) [Kim 2010]
Stability in Leuconostoc lactis: Ca2+ is required for stability [Devi 2018]; immobilization on calcium alginate as entrapment matrix increases heat stability of the enzyme [Devi 2018]
Cloning in Leuconostoc lactis: DNA and amino acid sequence determination and analysis, sequence comparisons, expression of His-tagged glucansucrase in Escherichia coli [Kim 2010]
Purification in Leuconostoc lactis: recombinant His-tagged glucansucrase 2.4fold from Escherichia coli by nickel affinity chromatography [Kim 2010]
Application in Leuconostoc lactis: synthesis (the enzyme is useful for production of L-ascorbic acid 2-glucoside for use as an antioxidant in industrial applications) [Kim 2010]; industry (the enzyme immobilized on calcium alginate as entrapment matrix can be utilized for synthesis of dextran and can be easily separated from the product, resulting in high purity of dextran) [Devi 2018]
Names used in Leuconostoc lactis: glucansucrase [Kim 2010]

Protein in Ligilactobacillus animalis: gene gtf [Ruehmkorf 2013]
Natural substrates and products in Ligilactobacillus animalis: sucrose + [(1->6)-alpha-D-glucosyl]n -> D-fructose + [(1->6)-alpha-D-glucosyl]n+1 [Ruehmkorf 2013]
Substrates and products in Ligilactobacillus animalis: sucrose + [(1->6)-alpha-D-glucosyl]n -> D-fructose + [(1->6)-alpha-D-glucosyl]n+1 (product: structural properties of exopolysaccharides produced, overview) [Ruehmkorf 2013]
Metals and ions in Ligilactobacillus animalis: Ca2+ (activates at 1 mM, best activating metal ion) [Ruehmkorf 2013]; K+ (activates at 1 mM) [Ruehmkorf 2013]; Mg2+ (activates at 1 mM) [Ruehmkorf 2013]; Mn2+ has no influence on hydrolysis and transferase activity. Al3+ and Na+ also do not significantly influence overall activity [Ruehmkorf 2013]; Zn2+ (activates at 1 mM) [Ruehmkorf 2013]
Activators (+) in Ligilactobacillus animalis: fructan (activates the enzyme) [Ruehmkorf 2013]; Glucan (activates the enzyme) [Ruehmkorf 2013]; the enzyme is strongly activated through its own exopolysaccharide by 1.5-2fold. The fructan of Lactobacillus sanfranciscensis has either no effect or an inhibitory one [Ruehmkorf 2013]
Inhibitors (-) in Ligilactobacillus animalis: Cu2+ [Ruehmkorf 2013]; EDTA [Ruehmkorf 2013]; fructan (the fructan of Lactobacillus sanfranciscensis has either no effect or an inhibitory effect) [Ruehmkorf 2013]
Function in Ligilactobacillus animalis: evolution (sequence comparisons of the four conserved regions I, II, III and IV in the catalytic domains of different Lactobacillus dextransucrases) [Ruehmkorf 2013]; metabolism (growth and exopolysaccharide production correlated strongly for strain TMW 1.971) [Ruehmkorf 2013]; Lactobacillus animalis is a strong acidifier. The pH decreases fast to pH 3.75 and after 30 h fermentation, 167.14 mM lactate is formed during production of exopolysaccharides [Ruehmkorf 2013]
Localisation in Ligilactobacillus animalis: extracellular [Ruehmkorf 2013]
Source tissue in Ligilactobacillus animalis: growth and exopolysaccharide production correlated strongly for strain TMW 1.971, as soon as the strains reaches the stationary phase, exopolysaccharide production decreases and stops shortly afterward [Ruehmkorf 2013]
pH optimum in Ligilactobacillus animalis: 5.8 [Ruehmkorf 2013]
pH range in Ligilactobacillus animalis: 4.8-7.2 (broad range with activities higher than 60% of maximal activity) [Ruehmkorf 2013]
Temperature optimum in Ligilactobacillus animalis: 42 °C (transferase activity, two temperature maxima at 42°C and 53°C for overall activity) [Ruehmkorf 2013]; 53 °C (hydrolysis activity, two temperature maxima at 42°C and 53°C for overall activity) [Ruehmkorf 2013]
Temperature range in Ligilactobacillus animalis: 22-59 °C (more than 50% of maximal activity over the broad temperature profile) [Ruehmkorf 2013]
Cloning in Ligilactobacillus animalis: gene gtf, recombinant expression in Escherichia coli strain Rosetta [Ruehmkorf 2013]
Application in Ligilactobacillus animalis: food industry (the exopolysaccharides of Lactobacillus animalis TMW 1.971 improve the quality of gluten-free breads, they can be produced in situ to levels enabling baking applications) [Ruehmkorf 2013]
Names used in Ligilactobacillus animalis: Gtf [Ruehmkorf 2013]

Protein in Latilactobacillus curvatus: gene gtf [Ruehmkorf 2013]
Natural substrates and products in Latilactobacillus curvatus: sucrose + [(1->6)-alpha-D-glucosyl]n -> D-fructose + [(1->6)-alpha-D-glucosyl]n+1 [Ruehmkorf 2013]
Substrates and products in Latilactobacillus curvatus: sucrose + [(1->6)-alpha-D-glucosyl]n -> D-fructose + [(1->6)-alpha-D-glucosyl]n+1 (product: structural properties of exopolysaccharides produced, overview) [Ruehmkorf 2013]
Metals and ions in Latilactobacillus curvatus: Ca2+ (activates at 1 mM, best activating metal ion) [Ruehmkorf 2013]; K+ (activates at 1 mM) [Ruehmkorf 2013]; Mn2+ (activates at 1 mM) [Ruehmkorf 2013]; Na+ (activates at 1 mM) [Ruehmkorf 2013]; Zn2+ (inhibits hydrolysis activity but has no effect on transferase activity which constitutes to more than 90% of the overall activity, Zn2+ has therefore no influence on overall activity. Al3+ and Mg2+ also have no significant influence on activity) [Ruehmkorf 2013]
Activators (+) in Latilactobacillus curvatus: exopolysaccharides (stimulate, whereby concentrations of 0.5% cause the strongest effects of up to 1.5-2fold) [Ruehmkorf 2013]; Glucan [Ruehmkorf 2013]
Inhibitors (-) in Latilactobacillus curvatus: Cu2+ [Ruehmkorf 2013]; EDTA [Ruehmkorf 2013]; Zn2+ (inhibits hydrolysis activity but has no effect on transferase activity which constitutes to more than 90% of the overall activity, Zn2+ has therefore no influence on overall activity) [Ruehmkorf 2013]
Function in Latilactobacillus curvatus: evolution (sequence comparisons of the four conserved regions I, II, III and IV in the catalytic domains of different Lactobacillus dextransucrases) [Ruehmkorf 2013]; metabolism (growth and exopolysaccharide production correlated strongly for strain TMW 1.624) [Ruehmkorf 2013]; lactate is formed during production of exopolysaccharides [Ruehmkorf 2013]
Source tissue in Latilactobacillus curvatus: growth and exopolysaccharide production correlated strongly for strain TMW 1.624, as soon as the strains reaches the stationary phase, exopolysaccharide production decreases and stops shortly afterward [Ruehmkorf 2013]
Subunits in Latilactobacillus curvatus: x * 183630, sequence calculation [Ruehmkorf 2013]; the enzyme contains conserved and less-conserved YG-repeats [Ruehmkorf 2013]
Molecular weight in Latilactobacillus curvatus: 183630 Da (x * 183630, sequence calculation) [Ruehmkorf 2013]
pH optimum in Latilactobacillus curvatus: 4.4 [Ruehmkorf 2013]
Temperature optimum in Latilactobacillus curvatus: 31 °C [Ruehmkorf 2013]
Temperature range in Latilactobacillus curvatus: 15-38 °C (activity range, inactive at 40°C, profile overview) [Ruehmkorf 2013]
Cloning in Latilactobacillus curvatus: gene gtf, recombinant expression in Escherichia coli strain Rosetta [Ruehmkorf 2013]
Application in Latilactobacillus curvatus: food industry (the exopolysaccharides of Lactobacillus curvatus TMW 1.624 improve the quality of gluten-free breads, they can be produced in situ to levels enabling baking applications) [Ruehmkorf 2013]
Names used in Latilactobacillus curvatus: Gtf [Ruehmkorf 2013]

Protein in Limosilactobacillus reuteri: studied in [Kralj 2005]; gene gtf [Ruehmkorf 2013]
Natural substrates and products in Limosilactobacillus reuteri: sucrose + [(1->6)-alpha-D-glucosyl]n -> D-fructose + [(1->6)-alpha-D-glucosyl]n+1 [Ruehmkorf 2013]
Substrates and products in Limosilactobacillus reuteri: triple mutation N1134S/N1135E/S1136V converts glucosyltransferase from a mainly alpha-(1,4) (about 45%, reuteran) to a mainly alpha-(1,6) (about 80%, dextran) synthesizing enzyme. Mutant enzyme P1026V/I1029V/N1134S/N1135E/S1136V synthesizes an alpha-glucan containing only a very small percentage of alpha-(1,4) glucosidic linkages (about 5%) and a further increased percentage of alpha-(1,6) glucosidic linkages (about 85%) [Kralj 2005]; sucrose + [(1->6)-alpha-D-glucosyl]n -> D-fructose + [(1->6)-alpha-D-glucosyl]n+1 (product: structural properties of exopolysaccharides produced, overview) [Ruehmkorf 2013]
Metals and ions in Limosilactobacillus reuteri: Ca2+ (activates at 1 mM, best activating metal ion) [Ruehmkorf 2013]; Mn2+ (inhibits hydrolysis activity almost entirely, but activates transferase activity at 1 mM) [Ruehmkorf 2013]; no effect by 1 mM EDTA [Ruehmkorf 2013]; Zn2+ (activates at 1 mM) [Ruehmkorf 2013]
Activators (+) in Limosilactobacillus reuteri: exopolysaccharides (stimulate, whereby concentrations of 0.5% cause the strongest effects of up to 1.3fold) [Ruehmkorf 2013]; Glucan [Ruehmkorf 2013]
Inhibitors (-) in Limosilactobacillus reuteri: Cu2+ [Ruehmkorf 2013]; Mn2+ (inhibits hydrolysis activity almost entirely, but activates transferase activity at 1 mM) [Ruehmkorf 2013]
Function in Limosilactobacillus reuteri: evolution (sequence comparisons of the four conserved regions I, II, III and IV in the catalytic domains of different Lactobacillus dextransucrases) [Ruehmkorf 2013]; metabolism (growth and exopolysaccharide production correlated strongly for strain TMW 1.106) [Ruehmkorf 2013]; lactate is formed during production of exopolysaccharides [Ruehmkorf 2013]
Source tissue in Limosilactobacillus reuteri: growth and exopolysaccharide production correlated strongly for strain TMW 1.106, as soon as the strains reaches the stationary phase, exopolysaccharide production decreases and stops shortly afterward [Ruehmkorf 2013]
Variants in Limosilactobacillus reuteri: N1134S/N1135E/S1136V (mutation converts glucosyltransferase from a mainly alpha-(1,4) (about 45%, reuteran) to a mainly alpha-(1,6) (about 80%, dextran) synthesizing enzyme) [Kralj 2005]; P1026V/I1029V/N1134S/N1135E/S1136V (mutant enzyme synthesizes an alpha-glucan containing only a very small percentage of alpha-(1,4) glucosidic linkages (about 5%) and a further increased percentage of alpha-(1,6) glucosidic linkages (about 85%)) [Kralj 2005]
pH optimum in Limosilactobacillus reuteri: 4.4 [Ruehmkorf 2013]
Temperature optimum in Limosilactobacillus reuteri: 45 °C [Ruehmkorf 2013]
Temperature range in Limosilactobacillus reuteri: 25-53 °C (activity range, profile overview) [Ruehmkorf 2013]
Cloning in Limosilactobacillus reuteri: gene gtf, recombinant expression in Escherichia coli strain Rosetta [Ruehmkorf 2013]
Application in Limosilactobacillus reuteri: food industry (the exopolysaccharides of Lactobacillus reuteri TMW 1.106 improve the quality of gluten-free breads, they can be produced in situ to levels enabling baking applications) [Ruehmkorf 2013]
Names used in Limosilactobacillus reuteri: Gtf [Ruehmkorf 2013]

Protein in Acetobacter tropicalis: studied in [Nish 2019]
Substrates and products in Acetobacter tropicalis: sucrose -> D-fructose + dextran (free and immobilized enzyme produces 5.7 mg/ml and 2.6 mg/ml of dextran in 2 l bench scale fermenter under optimum reaction conditions) [Nish 2019]
Metals and ions in Acetobacter tropicalis: Ca2+ (both the free and immobilized dextransucrase work best with 0.2 mM CaCl2 and exhibit 6062 and 5830 U/mg specific activity, respectively) [Nish 2019]
Inhibitors (-) in Acetobacter tropicalis: Cu2+ (drastically decreases the specific activity in soluble enzyme and immobilized enzyme form) [Nish 2019]; Fe2+ (drastically decreases the specific activity in soluble enzyme and immobilized enzyme form) [Nish 2019]; Pb2+ (drastically decreases the specific activity in soluble enzyme and immobilized enzyme form) [Nish 2019]; Zn2+ (drastically decreases the specific activity in soluble enzyme and immobilized enzyme form) [Nish 2019]
KM in Acetobacter tropicalis: 11.5 mM for sucrose (pH 5.5, 37°C, soluble enzyme) [Nish 2019]; 29 mM for sucrose (pH 5.5, 37°C, enzyme immobilized on calcium-alginate) [Nish 2019]
Specific activity in Acetobacter tropicalis: 5830 µmol/min/mg (pH 5.5, 37°C, enzyme immobilized on calcium-alginate beads. Substrate: sucrose) [Nish 2019]; 6062 µmol/min/mg (pH 5.5, 37°C, soluble enzyme. Substrate: sucrose) [Nish 2019]
pH optimum in Acetobacter tropicalis: 5.5 (the enzyme works best at pH 5.5 and 37°C for 30 min in both the free as well as immobilized (on calcium-alginate) state) [Nish 2019]
Temperature optimum in Acetobacter tropicalis: 37 °C (the enzyme works best at pH 5.5 and 37°C for 30 min in both the free as well as immobilized (on calcium-alginate) state) [Nish 2019]
Thermal stability in Acetobacter tropicalis: 25 °C (T1/2: 8 h (soluble enzyme), T1/2: 10 h (enzyme immobilized on calcium-alginate)) [Nish 2019]; 37 °C (T1/2: 6 h (soluble enzyme), T1/2: 9 h (enzyme immobilized on calcium-alginate)) [Nish 2019]; 40 °C (soluble enzyme is very unstable, t1/2: 9 h (enzyme immobilized on calcium-alginate)) [Nish 2019]; 50 °C (half-life: 4.68 min (soluble enzyme), half-life: 385 min (enzyme immobilized on calcium-alginate)) [Nish 2019]; 60 °C (half-life: 4.68 min (soluble enzyme), half-life: 295 min (enzyme immobilized on calcium-alginate)) [Nish 2019]; 70 °C (half-life: 4 min (soluble enzyme), half-life: 42 min (enzyme immobilized on calcium-alginate)) [Nish 2019]
Stability in Acetobacter tropicalis: enzyme immobilized on calcium-alginate (3% w/v) retains activity for 11 batch reactions without a decrease in activity [Nish 2019]; the immobilization on calcium-alginate (3% w/v) improves the stability of the enzyme [Nish 2019]
Storage in Acetobacter tropicalis: the free as well as immobilized enzyme are most stable at 4°C for more than 1 month [Nish 2019]
Organic solvents in Acetobacter tropicalis: urea (stable in presence of urea) [Nish 2019]
Application in Acetobacter tropicalis: industry (the increased reusability, higher pH range and storage stability of immobilized enzyme as compared with free enzyme can increase the sustainability and applicability of the enzyme in industries) [Nish 2019]

References:
[Kralj 2005] Kralj, S.; van Geel-Schutten, I.G.; Faber, E.J.; van der Maarel, M.J.; Dijkhuizen, L. Rational transformation of Lactobacillus reuteri 121 reuteransucrase into a dextransucrase (2005), Biochemistry, 44, 9206-9216.
[Seibel 2006] Seibel, J.; Hellmuth, H.; Hofer, B.; Kicinska, A.M.; Schmalbruch, B. Identification of new acceptor specificities of glycosyltransferase R with the aid of substrate microarrays (2006), Chembiochem, 7, 310-320.
[Hellmuth 2008] Hellmuth, H.; Wittrock, S.; Kralj, S.; Dijkhuizen, L.; Hofer, B.; Seibel, J. Engineering the glucansucrase GTFR enzyme reaction and glycosidic bond specificity: toward tailor-made polymer and oligosaccharide products (2008), Biochemistry, 47, 6678-6684.
[Kang 2009] Kang, H.K.; Oh, J.S.; Kim, D. Molecular characterization and expression analysis of the glucansucrase DSRWC from Weissella cibaria synthesizing a alpha(1-6) glucan (2009), FEMS Microbiol. Lett., 292, 33-41.
[Kim 2010] Kim, Y.M.; Yeon, M.J.; Choi, N.S.; Chang, Y.H.; Jung, M.Y.; Song, J.J.; Kim, J.S. Purification and characterization of a novel glucansucrase from Leuconostoc lactis EG001 (2010), Microbiol. Res., 165, 384-391.
[Amari 2013] Amari, M.; Arango, L.F.; Gabriel, V.; Robert, H.; Morel, S.; Moulis, C.; Gabriel, B.; Remaud-Simeon, M.; Fontagne-Faucher, C. Characterization of a novel dextransucrase from Weissella confusa isolated from sourdough (2013), Appl. Microbiol. Biotechnol., 97, 5413-5422.
[Patel 2011] Patel, S.; Kothari, D.; Goya, A. Purification and characterization of an extracellular dextransucrase from Pediococcus pentosaceus isolated from the soil of North East India (2011), Food Technol. Biotechnol., 49, 297-303.
[Rao 2014] Rao, T.; Goyal, A. Dextransucrase from Weissella cibaria JAG8 inhibited by lysine and cysteine specific inhibitors (2014), Curr. Enzyme Inhib., 10, 143-149.
[Ruehmkorf 2013] Ruehmkorf, C.; Bork, C.; Mischnick, P.; Ruebsam, H.; Becker, T.; Vogel, R.F. Identification of Lactobacillus curvatus TMW 1.624 dextransucrase and comparative characterization with Lactobacillus reuteri TMW 1.106 and Lactobacillus animalis TMW 1.971 dextransucrases (2013), Food Microbiol., 34, 52-61.
[Shukla 2014b] Shukla, R.; Goyal, A. Purified dextransucrase from Pediococcus pentosaceus CRAG3 as food additive (2014), Indian J. Exp. Biol., 52, 1036-1044.
[Mohan Rao 2013] Mohan Rao, T.J.; Goyal, A. Purification, optimization of assay, and stability studies of dextransucrase isolated from Weissella cibaria JAG8 (2013), Prep. Biochem. Biotechnol., 43, 329-341.
[Nish 2019] Nish, N.; Azmi, W. Entrapment of purified novel dextransucrase obtained from newly isolated Acetobacter tropicalis and its comparative study of kinetic parameters with free enzyme (2019), Biocatal. Biotransform., 37, 349-360 .
[Baruah 2017] Baruah, R.; Deka, B.; Goyal, A. Purification and characterization of dextransucrase from Weissella cibaria RBA12 and its application in in vitro synthesis of prebiotic oligosaccharides in mango and pineapple juiceEntrapment of purified novel dextransucrase obtained from newly isolated Acetobacter tropicalis and its comparative study of kinetic parameters with free enzymes (2017), LWT-Food Sci. Technol., 84, 449-456 .
[Devi 2018] Devi, N.; Azmi, W. Alginate immobilized dextransucrase of Leuconostoc lactis KU665298 for the biocatalytic synthesis of dextran polymer in a bioreactor (2018), Trends Carbohydr. Res., 10, 30-43 .